Relations of Homo sapiens AHCTF1 in Comparative Toxicogenomics Database, through Pathway Commons
Pathway Commons computed the links between genes from records about chemicals. Many just mean that two genes share a chemical or a treatment in the cited papers.

AHCTF1 has its state changed by AQP7 [PMID 11972053, 32406909]; AQP9 [PMID 11972053, 19341753, 32406909]; AS3MT [PMID 28537708, 32406909]; CTSL [PMID 23968587, 32406909]; CXCL8 [PMID 25435355, 28238931]; GSTO1 [PMID 16930657, 32406909]; HSPA1A [PMID 25435355, 31730894]; PNP [PMID 12928150, 19248796, 32406909]; SLCO1B1 [PMID 16479312, 32406909].
AHCTF1 is affected by 17beta-estradiol [PMID 31614463]; Arsenic [PMID 18414638]; Copper [PMID 20971185]; FR900359 [PMID 37730182]; Resveratrol [PMID 23557933]; acrolein [PMID 32699268]; all-trans-retinoic acid [PMID 33167477]; alpha-pinene [PMID 32699268]; aristolochic acid A [PMID 33212167]; arsenite(3-) [PMID 32406909]; atrazine [PMID 22378314]; benzo[a]pyrene [PMID 25435355]; benzo[a]pyrene diol epoxide I [PMID 19150397, 26238291]; bisphenol A [PMID 20678512]; caffeine [PMID 35688186]; copper(II) sulfate [PMID 19549813]; coumarin [PMID 35688186]; crocidolite asbestos [PMID 29523930]; cyclosporin A [PMID 25562108]; endosulfan [PMID 28108160]; formaldehyde [PMID 20655997]; geraniol [PMID 27683099]; hydrogen peroxide [PMID 18951874]; ivermectin [PMID 32959892]; levonorgestrel [PMID 19074003].
AHCTF1 is affected by ozone [PMID 32699268]; paracetamol [PMID 21420995]; pinostrobin [PMID 37164308]; ribonucleotide; sunitinib [PMID 31533062]; testosterone undecanoate [PMID 19074003]; theophylline [PMID 18951874]; torcetrapib [PMID 23228038]; valproic acid [PMID 23179753, 27188386, 29154799]; volatile organic compound [PMID 32699268].
AHCTF1 is in a complex with G3BP1.